TBX3: pathway-derived functional interactions
Reactome functional interaction network. Organism: Homo sapiens.

TBX3 is acted on by [catalysis] AKT3.
TBX3 is acted on by [expression control] CTBP2, FOXA1, SUZ12, TAF1, TCF12.
TBX3 is functionally linked, without direction, to [same reaction] EDN1, EDN3, EDNRB, SNAI2.